Candidate Homo sapiens genes, from OCR of the figure and alias matching: FGF10, BCL2, FGF7, FGF9, FGF16, FGF8, FGF6, FGF23, FGF4, FGF5, FGF19, FGF2, FGF18, FGF17, FGF1, FGF22, FGF3, FGF11, FGF14, FGF12, FGF13, FGF21, FGF20

Caption: Summary of findings of arthrofibrotic progression. Green arrows indicate normal healing pathway, red arrows highlight disease progression pathway. The orange box indicates the etiology of the oxidative fibrotic transformation process supported by our previous studies []. The purple box indicates the pathology of metaplastic heterotopic ossification, supported by this study.
Paper: Mast cells and hypoxia drive tissue metaplasia and heterotopic ossification in idiopathic arthrofibrosis after total knee arthroplasty. Theresa A Freeman, et al. Fibrogenesis Tissue Repair. 2010;3:17-17. PMC2940819, Figure 5
Pathway figure: Arthrofibrotic progression
